SynGO synapse annotation of Epn1
Organism: Rattus norvegicus
Type: Gene Ontology causal activity model
Rationale: The authors use immuno gold EM with well characterized epsin 1 antibody. Direct quote from the legend to figure 2 "In the postsynaptic compartment, the epsin 1 immunolabeling was found in various locations, some near the postsynaptic density (Fig. 2D,E,G) but other scattered throughout the cytoplasm (Fig. 2F)".. Experimental description: From the methods, "Brain tissues from three rats (35 days old) were processed for immunogold labeling...."

Annotated activities:
1. activity of Epn1 [PMID 16320245]
   occurs in: postsynapse (part of Schaffer collateral - CA1 synapse) [PMID 16320245]

Gene products: Epn1